OR6C68 (olfactory receptor, family 6, subfamily C, member 68)
Signalling relations curated in SPIKE. Organism: Homo sapiens.

Member of: Olfactory receptors-F6 (family)